mms transc

Organism: Plasmodium falciparum 3D7
Source: Malaria Parasite Metabolic Pathways (MPMP)

Roles in the map and the genes that fill them:
- PF3D7_1348800
- PF3D7_1143200: DnaJ protein, putative
- PF3D7_1022300: ZIP domain-containing protein, putative, ZIPCO
- PF3D7_0718300: cysteine repeat modular protein 2
- PF3D7_1039100
- PF3D7_1469000
- PF3D7_1477800: acyl-CoA binding protein
- PF3D7_1102200
- PF3D7_1475400: cysteine repeat modular protein 4
- PF3D7_0105300: cyclase-associated protein
- PF3D7_0522500: 50S ribosomal protein L17, apicoplast, putative
- PF3D7_0905300: dynein heavy chain, putative
- PF3D7_0220400
- PF3D7_1022500
- PF3D7_1110700: actin-like protein, putative
- PF3D7_1341000
- PF3D7_0514400
- PF3D7_1370100
- PF3D7_0706800
- PF3D7_1357700
- PF3D7_0714700
- PF3D7_1252000
- PF3D7_1218400: triose or hexose phosphate/phosphate translocator, putative
- PF3D7_0705900: ATP synthase subunit C, putative
- PF3D7_1032500: DER1-like protein, putative
- PF3D7_1444300: 1-acyl-sn-glycerol-3-phosphate acyltransferase, putative
- PF3D7_1456800: V-type H(+)-translocating pyrophosphatase, putative, VP1
- PF3D7_1025600: COX17 cytochrome c oxidase copper chaperone, putative
- PF3D7_0209900
- PF3D7_0519200: V-type proton ATPase 16 kDa proteolipid subunit
- PF3D7_0531900
- PF3D7_0707000
- PF3D7_1215300
- PF3D7_1370000
- PF3D7_1311400: AP-1 complex subunit mu-1
- PF3D7_1370500
- PF3D7_0725700
- PF3D7_0531700
- PF3D7_0812600
